Signaling by beta-MSH mediated by MC1R receptor via G-alpha-s (activatory)_Melanogenesis (Human)
GO-CAM causal activity model. Organism: Homo sapiens.
Replace POMC with PRO_0000024974

Activities:
1. receptor ligand activity, enabled by POMC [direct assay: PMID 8463333]
   input: MC1R [PMID 8463333]
   occurs in: extracellular region [PMID 8463333]
   part of: adenylate cyclase-activating G protein-coupled receptor signaling pathway (part of positive regulation of melanin biosynthetic process) [PMID 8463333]
   directly positively regulates (+) step 2 (MC1R melanocyte-stimulating hormone receptor activity) [direct assay: PMID 8463333]

2. melanocyte-stimulating hormone receptor activity, enabled by MC1R [direct assay: PMID 8463333]
   input: GNAS [PMID 8463333]
   occurs in: plasma membrane (part of melanocyte) [PMID 31097585]
   part of: adenylate cyclase-activating G protein-coupled receptor signaling pathway (part of positive regulation of melanin biosynthetic process) [PMID 8463333]
   directly positively regulates (+) step 3 (GNAS G protein activity) [direct assay: PMID 8463333]

3. G protein activity, enabled by GNAS [direct assay: PMID 17110384]
   occurs in: cytoplasmic side of plasma membrane [PMID 12135370]
   part of: adenylate cyclase-activating G protein-coupled receptor signaling pathway [PMID 17110384]
   directly positively regulates (+) step 4 (ADCY6 adenylate cyclase activity) [direct assay: PMID 17110384]

4. adenylate cyclase activity, enabled by ADCY6 [direct assay: PMID 17916776, PMID 23842570]
   output: 3',5'-cyclic AMP [PMID 17916776, PMID 23842570]
   part of: adenylate cyclase-activating G protein-coupled receptor signaling pathway [PMID 17110384]

Gene products: ADCY6, GNAS, MC1R, POMC